Automatic matches of the figure's words to Homo sapiens gene names (unchecked): HIF1A, PDK1, MB
Automatic matches of the figure's words to Mus musculus gene names (unchecked): Hif1a, Pdk1, Mb

Caption: Schematic representation of the impact of hypoxia-associated metabolic adaptation in MB. Hypoxia is a major component of the tumor microenvironment that shapes tumor heterogeneity; the levels of oxygen in cancer cells decrease with increasing distance from the blood vessels. In hypoxic MB cells, hypoxia-inducible factor 1 alpha (HIF1α) supports the Warburg effect by upregulating the expression of genes involved in the glycolytic pathway, such as GLUT1, carbonic anhydrase IX (CAIX) and pyruvate dehydrogenase kinase 1 (PDK1). The use of PDK1 inhibitor OSU03012 induces mitochondrial-dependent apoptosis in MB. Moreover, hypoxic conditions were found to trigger upregulation of NOTCH, which correlates with a poor prognosis in MB. A connection between HIF1α and NOTCH signaling is also found, driving stemness and cancer stem cells (CSCs) expansion. Finally, hypoxia upregulates CD133 (staminal marker) expression in MB cells and contributes to therapy resistance (after both etoposide (Eto) and radiotherapy (X-ray) treatments) by attenuating DNA damage signaling. Figure is created in “BioRender.com”.
Paper: Pathological implications of metabolic reprogramming and its therapeutic potential in medulloblastoma. Veronica Marabitti, et al. Front Cell Dev Biol. 2022;10:1007641. PMC9627342, F3
Pathway figure: Pathological implications of metabolic reprogramming and its therapeutic potential in medulloblastoma
